methamidophos
Dicentrarchus labrax, Comparative Toxicogenomics Database, MeSH C014655

Methamidophos results in decreased activity of protein:
- CA2 (PMID 22561108)
